Pathway: L-arginine biosynthesis
Organism: Geobacter metallireducens (strain ATCC 53774 / DSM 7210 / GS-15)

Class: Amino-acid biosynthesis

Sub-pathway: L-arginine from L-ornithine and carbamoyl phosphate
Step 1 of 3: Ornithine carbamoyltransferase, gene argF (Gmet_0205), UniProt Q39Z73, EC 2.1.3.3
  carbamoyl phosphate + L-ornithine = L-citrulline + phosphate + H(+) [RHEA:19513]
  Location: Cytoplasm
  Evidence for the pathway: by sequence model
Step 2 of 3: Argininosuccinate synthase, gene argG (Gmet_0206), UniProt Q39Z72, EC 6.3.4.5
  L-citrulline + L-aspartate + ATP = 2-(N(omega)-L-arginino)succinate + AMP + diphosphate + H(+) [RHEA:10932]
  Location: Cytoplasm
  Evidence for the pathway: by sequence model
Step 3 of 3: Argininosuccinate lyase, gene argH (Gmet_0209), UniProt Q39Z69, EC 4.3.2.1
  2-(N(omega)-L-arginino)succinate = fumarate + L-arginine [RHEA:24020]
  Location: Cytoplasm
  Evidence for the pathway: by sequence model

Sub-pathway: N(2)-acetyl-L-ornithine from L-glutamate
Step 2 of 4: Acetylglutamate kinase, gene argB (Gmet_0203), UniProt Q39Z75, EC 2.7.2.8
  N-acetyl-L-glutamate + ATP = N-acetyl-L-glutamyl 5-phosphate + ADP [RHEA:14629]
  Location: Cytoplasm
  Function: Catalyzes the ATP-dependent phosphorylation of N-acetyl-L-glutamate.
  Evidence for the pathway: by sequence model
Step 3 of 4: N-acetyl-gamma-glutamyl-phosphate reductase, gene argC (Gmet_0608), UniProt Q39Y23, EC 1.2.1.38
  N-acetyl-L-glutamate 5-semialdehyde + phosphate + NADP(+) = N-acetyl-L-glutamyl 5-phosphate + NADPH + H(+) [RHEA:21588]
  Location: Cytoplasm
  Evidence for the pathway: by sequence model
